Reaction: O2 + Reactive black 5 <-> 2 H2O + Oxidized reactive black 5 (SABIO-RK)

Bacillus pumilus: laccase (EC 1.10.3.2), A0A0G2QNK1. Source: Enhancing the decolorization activity of Bacillus pumilus W3 CotA-laccase to Reactive Black 5 by site- saturation mutagenesis (PMID 32918582).
  - Reactive black 5 + O2 => H2O + Oxidized reactive black 5; rate law Michaelis-Menten; recombinant; pH 10, 37 °C; kcat/Km(Reactive black 5) 6990 M^-1 s^-1, kcat 3.63 s^-1, Km(Reactive black 5) 0.000519 M, concentration(Reactive black 5) 2.5e-05 to 0.0003 M
  - Reactive black 5 + O2 => H2O + Oxidized reactive black 5
  - O2 + Reactive black 5 => Oxidized reactive black 5 + H2O